Carboxymethyloxysuccinate
KEGG compound C03600
Also called: (Carboxymethoxy) succinic acid

[Properties]
- Formula: C6H8O7
- Exact mass: 192.0270
- Mol weight: 192.12

[Reactions]
- Carboxymethyloxysuccinate <=> Fumarate + Glycolate (R01336, EC 4.2.99.12)

[Cross-references]
- CAS: 38945-27-6
- PubChem: 6391
- ChEBI: 17040
- NIKKAJI: J248.091C
